MNXR120748: reaction in the MetaNetX namespace

Reaction: S-adenosyl-L-homocysteine + C32-phthiocerol A + H(+) = S-adenosyl-L-methionine + C31-phthiotriol
Mass and charge balanced.
EC numbers: 2.1.1.M12

The same reaction in each source database:
- MetaCyc RXN-17208: S-adenosyl-L-methionine + C31-phthiotriol => S-adenosyl-L-homocysteine + C32-phthiocerol A + H+
- ModelSEED rxn46474: S-Adenosyl-L-methionine + 4-methyl-triacontane-3,9,11-triol = S-Adenosyl-homocysteine + H+ + 3-methoxy-4-methyl-triacontane-9,11-diol
